Reaction: Crotonyl-CoA = vinylacetyl-CoA
Not balanced or not checked.
Compounds:
- Crotonyl-CoA (MNXM1092738; biggM:ctncoa)
- vinylacetyl-CoA (MNXM2159; chebi:57396), C25H36N7O17P3S, charge -4, SMILES C=CCC(=O)SCCNC(=O)CCNC(=O)[C@H](O)C(C)(C)COP(=O)([O-])OP(=O)([O-])OC[C@H]1O[C@@H](N2C=NC3=C2N=CN=C3N)[C@H](O)[C@@H]1OP(=O)([O-])[O-]

The same reaction in each source database:
- BiGG: Crotonyl-CoA = 4 H+ + Vinylacetyl-CoA

Names: VACOAI 2

Source identifiers: BiGG VACOAI_2
MetaNetX MNXR163239
